B3GNT4 (UDP-GlcNAc:betaGal beta-1,3-N-acetylglucosaminyltransferase 4)
Signalling relations curated in SPIKE. Organism: Homo sapiens.

Interacts with: GOLM1 (IP) [PMID 16169070]